Biotransformation rule bt0359: 4-Halophenol derivative -> Hydroquinone derivative (EAWAG-BBD)

4-Halobenzoate derivative -> 4-Hydroxybenzoate derivative
Aerobic Likelihood: Neutral
EAWAG-BBD Reaction(s):
- 4-Chlorobenzoyl-CoA (CC(C)(COP(O)(=O)OP(O)(=O)OCC1OC(C(O)C1OP(O)(O)=O)n1cnc2c(N)ncnc12)C(O)C(=O)NCCC(=O)NCCSC(=O)c1ccc(Cl)cc1) + H2O => 4-Hydroxybenzoyl-CoA (CC(C)(COP(O)(=O)OP(O)(=O)OC[C@H]1O[C@H]([C@H](O)[C@@H]1OP(O)(O)=O)n1cnc2c(N)ncnc12)[C@@H](O)C(=O)NCCC(=O)NCCSC(=O)c1ccc(O)cc1) + HCl; catalysed by 4-chlorobenzoyl-CoA dehalogenase (EC 3.8.1.7); reference: Scholten JD, Chang KH, Babbitt PC, Charest H, Sylvestre M, Dunaway-Mariano D. Science (1991) 253(5016): 182-5.
- 4-Fluorobenzoyl-CoA (CC(C)(COP(O)(=O)OP(O)(=O)OC[C@H]1O[C@H]([C@H](O)[C@@H]1OP(O)(O)=O)n1cnc2c(N)ncnc12)[C@@H](O)C(=O)NCCC(=O)NCCSC(=O)c1ccc(F)cc1) + H2O => 4-Hydroxybenzoyl-CoA (CC(C)(COP(O)(=O)OP(O)(=O)OC[C@H]1O[C@H]([C@H](O)[C@@H]1OP(O)(O)=O)n1cnc2c(N)ncnc12)[C@@H](O)C(=O)NCCC(=O)NCCSC(=O)c1ccc(O)cc1) + H+ + F-; catalysed by 4-chlorobenzoyl-CoA dehalogenase (EC 3.8.1.7); reference: Oltmanns RH, Muller R, Otto MK, Lingens F. Appl Environ Microbiol (1989) 55(10): 2499-504.
- Pentachlorophenol (Oc1c(Cl)c(Cl)c(Cl)c(Cl)c1Cl) + 2NADPH + O2 => 2,3,5,6-Tetrachlorohydroquinone (TeCH) (Oc1c(Cl)c(Cl)c(O)c(Cl)c1Cl) + 2NADP+ + Cl- + OH-; catalysed by pentachlorophenol 4-monooxygenase (EC 1.14.13.50); reference: Orser CS, Lange CC, Xun L, Zahrt TC, Schneider BJ. J Bacteriol (1993) 175(2): 411-6.
- 2,4,5-Trichlorophenol (Oc1cc(Cl)c(Cl)cc1Cl) + 2NADH + O2 => 2,5-Dichlorohydroquinone (Oc1cc(Cl)c(O)cc1Cl) + 2NAD+ + OH- + Cl-; catalysed by chlorophenol 4-monooxygenase (EC 1.14.13.-); reference: Daubaras DL, Hershberger CD, Kitano K, Chakrabarty AM. Appl Environ Microbiol (1995) 61(4): 1279-89.
- 2,4,6-Trichlorophenol (2,4,6-TCP) (Oc1c(Cl)cc(Cl)cc1Cl) + 2NADH + O2 => 2,6-Dichlorohydroquinone (DiCH) (Oc1cc(Cl)c(O)c(Cl)c1) + 2NAD+ + Cl- + OH-; catalysed by chlorophenol 4-monooxygenase (EC 1.14.13.-); reference: Tomasi I, Artaud I, Bertheau Y, Mansuy D. J Bacteriol (1995) 177(2): 307-11.
Comments:
This rule handles hydrolytic dehalogenation of 4-halogenated benzoates and oxidative dehalogenation of 4-halogenated phenols. Halobenzoate derivatives add CoA to form the thioester before dehalogenation but this step is bypassed for simplification.
Similarities:
bt0022: Halomethyl derivative --> 1-Methylalcohol derivative
bt0108: 1-Nitro-4-hydroxybenzenoid --> 1,4-Dihydroxybenzenoid
Enzymes whose known reactions match this rule in silico (enviLink): chlorophenol 4-monooxygenase (EC 1.14.13.-); pentachlorophenol 4-monooxygenase (EC 1.14.13.50); 4-chlorobenzoate dehalogenase (EC 3.8.1.6); 4-chlorobenzoyl-CoA dehalogenase (EC 3.8.1.7).